MNXR203003: reaction in the MetaNetX namespace

Reaction: 2 Fe(II)-[cytochrome c] (MNXM1090057) + 2-phenylacetaldehyde (MNXM473) = 2 Fe(III)-[cytochrome c] (MNXM1090881) + 2-phenylethanol (MNXM2476)
Not balanced or not checked.
Compounds:
- Fe(II)-[cytochrome c] (MNXM1090057; rheaG:10350)
- 2-phenylacetaldehyde (MNXM473; chebi:16424), C8H8O, charge 0, SMILES O=CCC1=CC=CC=C1
- Fe(III)-[cytochrome c] (MNXM1090881; rheaG:14399)
- 2-phenylethanol (MNXM2476; chebi:49000), C8H10O, charge 0, SMILES OCCC1=CC=CC=C1

The same reaction in each source database:
- Rhea 79319: 2-phenylethanol + 2 Fe(III)-[cytochrome c] = 2-phenylacetaldehyde + 2 Fe(II)-[cytochrome c] + 2 H(+)
